MNXR195683: S-adenosyl-L-methionine:3,4-dihydroxy-trans-cinnamate 3-O-methyltransferase

Reaction: S-adenosyl-L-homocysteine + H(+) + (E)-sinapate = S-adenosyl-L-methionine + (E)-5-hydroxyferulate
Mass and charge balanced.
EC numbers: 2.1.1.68 (caffeate O-methyltransferase)

The same reaction in each source database:
- KEGG R02379 (S-adenosyl-L-methionine:3,4-dihydroxy-trans-cinnamate 3-O-methyltransferase): S-Adenosyl-L-methionine + 5-Hydroxyferulic acid <=> S-Adenosyl-L-homocysteine + Sinapate
- MetaCyc RXN-3422: S-adenosyl-L-methionine + 5-hydroxyferulate => H+ + sinapate + S-adenosyl-L-homocysteine
- Rhea 60952: (E)-5-hydroxyferulate + S-adenosyl-L-methionine = (E)-sinapate + S-adenosyl-L-homocysteine + H(+)
- ModelSEED rxn01712 (S-Adenosyl-L-methionine:3,4-dihydroxy-trans-cinnamate 3-O-methyltransferase; 3-O-methyltransferase; R02379; S-Adenosyl-L-methionine:3,4-dihydroxy-trans-cinnamate): S-Adenosyl-L-methionine + 5-Hydroxyferulate = S-Adenosyl-homocysteine + H+ + Sinapate
- ModelSEED rxn33470 (S-Adenosyl-L-methionine:3,4-dihydroxy-trans-cinnamate 3-O-methyltransferase; 3-O-methyltransferase; S-Adenosyl-L-methionine:3,4-dihydroxy-trans-cinnamate; rxn1132_x): S-Adenosyl-L-methionine + 5-Hydroxyferulate = S-Adenosyl-homocysteine + H+ + Sinapate
